Pathway figure: Working model for the Grb14-mediated inhibition of PTP1B activity
Paper: Phosphorylated Grb14 Is an Endogenous Inhibitor of Retinal Protein Tyrosine Phosphatase 1B, and Light-Dependent Activation of Src Phosphorylates Grb14  . Devaraj K. Basavarajappa, et al. Mol Cell Biol. 2011 Oct;31(19):3975-3987. PMC3187357, Fig. 10
Text mining of the figure suggests these Homo sapiens genes: PTPN1, NMUR1, STAT3, STAT1, STAT6, STAT2, STAT5B, STAT4, STAT5A, SRC, TYK2, JAK3, JAK2, GRB14, JAK1

Caption: Working model for the Grb14-mediated inhibition of PTP1B activity. Known PTP1B regulators are reactive oxygen species (ROS), glutathionylation, and SUMOylation. The novel PTP1B inhibitory pathway is activated through G-protein-coupled receptor rhodopsin-mediated activation of a nonreceptor tyrosine kinase Src, which in turn phosphorylates Grb14. Phosphorylated Grb14 binds to PTP1B and inhibits its activity through a competitive mode of inhibition. Grb14-mediated inhibition of PTP1B may have significance in insulin, leptin, Jak/Stat, and Ras signaling pathways. P-Grb14, phosphorylated Grb14.
